(R)-3-Hydroxyacyl-CoA (cpd11812) in ModelSEED biochemistry

formula C24H35N7O18P3RS, charge -4, mass 836.0; SMILES *[C@@H](O)CC(=O)SCCNC(=O)CCNC(=O)[C@H](O)C(C)(C)COP(=O)([O-])OP(=O)([O-])OC[C@H]1O[C@@H](n2cnc3c(N)ncnc32)[C@H](O)[C@@H]1OP(=O)([O-])[O-]

Synonyms: (3R)-3-Hydroxyacyl-CoA; a very-long-chain (3R)-3-hydroxyacyl-CoA

KEGG C01086; ChEBI 85440

Consumed in:
- NADP + (R)-3-Hydroxyacyl-CoA <=> NADPH + H+ + 3-Oxoacyl-CoA (rxn06038, EC 1.1.1.330, 1.1.1.36)
- (R)-3-Hydroxyacyl-CoA <=> H2O + cis-2,3-Dehydroacyl-CoA (rxn06347, EC 4.2.1.17)
- (R)-3-Hydroxyacyl-CoA <=> H2O + trans-2-Enoyl-CoA (rxn16544, EC 4.2.1.119)
- (R)-3-Hydroxyacyl-CoA <=> H2O + Dehydroacyl-CoA (rxn52158)